Malondialdehyde (part 12 of 14)
Rattus norvegicus, Comparative Toxicogenomics Database, MeSH D008315

- NG-Nitroarginine Methyl Ester promotes the reaction [[[bisphenol F co-treated with bisphenol S co-treated with bisphenol B] results in increased lipid oxidation] which results in increased abundance of Malondialdehyde], in Corpus Striatum (PMID 39577800)
- NG-Nitroarginine Methyl Ester promotes the reaction [[cupric nitrilotriacetate results in increased lipid oxidation] which results in increased abundance of Malondialdehyde], in Liver (PMID 36305384)
- NG-Nitroarginine Methyl Ester promotes the reaction [[cupric nitrilotriacetate results in increased lipid oxidation] which results in increased abundance of Malondialdehyde], in Kidney (PMID 36305384)
- [NG-Nitroarginine Methyl Ester results in increased lipid oxidation] which results in increased abundance of Malondialdehyde, in Plasma (PMID 32428650, 32479886)
- [NG-Nitroarginine Methyl Ester results in increased lipid oxidation] which results in increased abundance of Malondialdehyde, in Testis (PMID 32479886)
- [NG-Nitroarginine Methyl Ester results in increased lipid oxidation] which results in increased abundance of Malondialdehyde, in Penis (PMID 32479886)
- [NG-Nitroarginine Methyl Ester results in increased lipid oxidation] which results in increased abundance of Malondialdehyde, in Cerebellum (PMID 32772714)
- [NG-Nitroarginine Methyl Ester results in increased lipid oxidation] which results in increased abundance of Malondialdehyde, in Cerebral Cortex (PMID 32772714)
- [NG-Nitroarginine Methyl Ester results in increased lipid oxidation] which results in increased abundance of Malondialdehyde, in Corpus Striatum (PMID 39577800)
- [nickel sulfate results in increased lipid oxidation] which results in increased abundance of Malondialdehyde, in Liver (PMID 34612572)
- Nicorandil inhibits the reaction [[Doxorubicin results in increased lipid oxidation] which results in increased abundance of Malondialdehyde], in Kidney (PMID 31376360)
- Nicotinamide Mononucleotide inhibits the reaction [[Aluminum Chloride results in increased lipid oxidation] which results in increased abundance of Malondialdehyde], in Femur (PMID 30292833)
- [Nicotine results in increased lipid oxidation] which results in increased abundance of Malondialdehyde, in Islets of Langerhans, Mitochondria (PMID 29972271)
- Nigella sativa oil inhibits the reaction [[bisphenol A affects lipid oxidation] which results in increased abundance of Malondialdehyde], in Liver (PMID 33315269)
- [nimesulide results in increased lipid oxidation] which results in increased abundance of Malondialdehyde, in Mitochondria, Liver (PMID 22509279)
- [nimesulide results in increased lipid oxidation] which results in increased abundance of Malondialdehyde, in Liver, Cytosol (PMID 22509279)
- Nitroglycerin inhibits the reaction [[cupric nitrilotriacetate results in increased lipid oxidation] which results in increased abundance of Malondialdehyde], in Liver (PMID 36305384)
- Nitroglycerin inhibits the reaction [[cupric nitrilotriacetate results in increased lipid oxidation] which results in increased abundance of Malondialdehyde], in Kidney (PMID 36305384)
- N,N'-diphenyl-4-phenylenediamine inhibits the reaction [[Hydrogen Peroxide co-treated with Enzymes and Coenzymes] promotes the reaction [[Flutamide results in increased lipid oxidation] which results in increased abundance of Malondialdehyde]], in Hepatocytes, Cells, Cultured (PMID 25371773)
- [nonylphenol affects lipid oxidation] which results in increased abundance of Malondialdehyde, in Brain (PMID 37466128)
- [nonylphenol results in increased lipid oxidation] which results in increased abundance of Malondialdehyde, in Serum (PMID 27832966)
- [nonylphenol results in increased lipid oxidation] which results in increased abundance of Malondialdehyde, in Liver (PMID 29641977)
- notoginsenoside R1 inhibits the reaction [[Hydrogen Peroxide results in increased lipid oxidation] which results in increased abundance of Malondialdehyde], in PC12 Cells (PMID 24437944)
- notoginsenoside R1 inhibits the reaction [[[Oxygen co-treated with [Oxygen deficiency co-treated with Glucose deficiency]] results in increased lipid oxidation] which results in increased abundance of Malondialdehyde], in Cerebral Cortex, Neurons (PMID 24720662)
- N-(oxo-5,6-dihydrophenanthridin-2-yl)-N,N-dimethylacetamide hydrochloride inhibits the reaction [[endotoxin, Escherichia coli results in increased lipid oxidation] which results in increased abundance of Malondialdehyde], in Intestines (PMID 12006805)
- N-(oxo-5,6-dihydrophenanthridin-2-yl)-N,N-dimethylacetamide hydrochloride inhibits the reaction [[endotoxin, Escherichia coli results in increased lipid oxidation] which results in increased abundance of Malondialdehyde], in Liver (PMID 12006805)
- N-(oxo-5,6-dihydrophenanthridin-2-yl)-N,N-dimethylacetamide hydrochloride inhibits the reaction [[Oxygen deficiency results in increased lipid oxidation] which results in increased abundance of Malondialdehyde], in Myoblasts, Cardiac, Cell Line (PMID 17131054)
- N-(oxo-5,6-dihydrophenanthridin-2-yl)-N,N-dimethylacetamide hydrochloride inhibits the reaction [[Potassium Dichromate results in increased lipid oxidation] which results in increased abundance of Malondialdehyde], in Kidney (PMID 18331393)
- NUCB2 protein inhibits the reaction [[Oxygen results in increased lipid oxidation] which results in increased abundance of Malondialdehyde], in Lung (PMID 38511245)
- NUCB2 protein inhibits the reaction [[Oxygen results in increased lipid oxidation] which results in increased abundance of Malondialdehyde], in Pulmonary Alveoli, Epithelial Cells, Cells, Cultured (PMID 38511245)
- [Obidoxime Chloride results in increased lipid oxidation] which results in increased abundance of Malondialdehyde, in Serum (PMID 38992768)
- Oils, Volatile inhibits the reaction [[Carbon Tetrachloride results in increased lipid oxidation] which results in increased abundance of Malondialdehyde], in Liver (PMID 30578595)
- [Oleic Acid results in increased lipid oxidation] which results in increased abundance of Malondialdehyde, in Liver, Hepatocytes, Cells, Cultured (PMID 32738331)
- [oleuropein results in decreased lipid oxidation] which results in decreased abundance of Malondialdehyde, in Paraventricular Hypothalamic Nucleus (PMID 27847271)
- Omeprazole inhibits the reaction [[Ethanol results in increased lipid oxidation] which results in increased abundance of Malondialdehyde], in Stomach (PMID 38341112)
- [Omeprazole results in decreased lipid oxidation] which results in decreased abundance of Malondialdehyde, in Esophagus (PMID 18547560)
- Orlistat inhibits the reaction [[Dietary Fats results in increased lipid oxidation] which results in increased abundance of Malondialdehyde], in Testis (PMID 32450208)
- [[Oxidopamine results in increased positive regulation of reactive oxygen species biosynthetic process] which results in increased lipid oxidation] which results in increased abundance of Malondialdehyde, in Substantia Nigra, Neurons (PMID 28802652)
- [[Oxygen co-treated with [Oxygen deficiency co-treated with Glucose deficiency]] results in increased lipid oxidation] which results in increased abundance of Malondialdehyde, in Cerebral Cortex, Neurons (PMID 24720662)
- [[[[[Oxygen deficiency co-treated with Blood Glucose deficiency] co-treated with [Oxygen co-treated with Blood Glucose]] co-treated with Ethanol] co-treated with Hemin] results in increased lipid oxidation] which results in increased abundance of Malondialdehyde, in Liver (PMID 26747958)
- [[[[[Oxygen deficiency co-treated with Blood Glucose deficiency] co-treated with [Oxygen co-treated with Blood Glucose]] co-treated with Ethanol] co-treated with zinc protoporphyrin] results in increased lipid oxidation] which results in increased abundance of Malondialdehyde, in Liver (PMID 26747958)
- [[[[Oxygen deficiency co-treated with Blood Glucose deficiency] co-treated with [Oxygen co-treated with Blood Glucose]] co-treated with Ethanol] results in increased lipid oxidation] which results in increased abundance of Malondialdehyde, in Liver (PMID 26747958)
- [[[[Oxygen deficiency co-treated with Blood Glucose deficiency] co-treated with [Oxygen co-treated with Blood Glucose]] co-treated with Hemin] results in increased lipid oxidation] which results in increased abundance of Malondialdehyde, in Liver (PMID 26747958)
- [[[Oxygen deficiency co-treated with Blood Glucose deficiency] co-treated with [Oxygen co-treated with Blood Glucose]] results in increased lipid oxidation] which results in increased abundance of Malondialdehyde, in Liver (PMID 26747958)
- [[[Oxygen deficiency co-treated with Blood Glucose deficiency] co-treated with [Oxygen co-treated with Blood Glucose]] results in increased lipid oxidation] which results in increased abundance of Malondialdehyde, in Myocardium (PMID 34217758)
- [[Oxygen deficiency co-treated with Blood Glucose deficiency] results in increased lipid oxidation] which results in increased abundance of Malondialdehyde, in Liver (PMID 27363631, 28966130)
- [[Oxygen deficiency co-treated with Blood Glucose deficiency] results in increased lipid oxidation] which results in increased abundance of Malondialdehyde, in Myocytes, Cardiac (PMID 30611788)
- [[Oxygen deficiency co-treated with Blood Glucose deficiency] results in increased lipid oxidation] which results in increased abundance of Malondialdehyde, in Hippocampus (PMID 34174262)
- [[Oxygen deficiency co-treated with Blood Glucose deficiency] results in increased lipid oxidation] which results in increased abundance of Malondialdehyde, in Brain (PMID 35191607)
- [[Oxygen deficiency co-treated with Glucose deficiency] results in increased lipid oxidation] which results in increased abundance of Malondialdehyde, in Neural Stem Cells, Cell Line, Tumor (PMID 25896937)
- [[Oxygen deficiency co-treated with Glucose deficiency] results in increased lipid oxidation] which results in increased abundance of Malondialdehyde, in Penis (PMID 23758074)
- [[Oxygen deficiency co-treated with Glucose deficiency] results in increased lipid oxidation] which results in increased abundance of Malondialdehyde, in Myocytes, Cardiac, Cell Line (PMID 29702141)
- [[Oxygen deficiency co-treated with Glucose deficiency] results in increased lipid oxidation] which results in increased abundance of Malondialdehyde, in Heart Ventricles, Myocardium (PMID 29702141)
- [[Oxygen deficiency co-treated with Glucose deficiency] results in increased lipid oxidation] which results in increased abundance of Malondialdehyde, in Cerebral Cortex, Neurons, Cells, Cultured (PMID 16135072, 29719095)
- [[Oxygen deficiency co-treated with Glucose deficiency] results in increased lipid oxidation] which results in increased abundance of Malondialdehyde, in PC12 Cells (PMID 35191607)
- [[Oxygen deficiency co-treated with Oxygen] results in increased lipid oxidation] which results in increased abundance of Malondialdehyde, in Myocytes, Cardiac (PMID 34217758)
- [Oxygen deficiency results in increased lipid oxidation] which results in increased abundance of Malondialdehyde, in Myoblasts, Cardiac, Cell Line (PMID 17131054)
- Oxygen promotes the reaction [[[Oxygen deficiency co-treated with Glucose deficiency] results in increased lipid oxidation] which results in increased abundance of Malondialdehyde], in Cerebral Cortex, Neurons, Cells, Cultured (PMID 16135072)
- [Oxygen results in increased lipid oxidation] which results in increased abundance of Malondialdehyde, in Heart (PMID 35212449)
- [Oxygen results in increased lipid oxidation] which results in increased abundance of Malondialdehyde, in Liver (PMID 35212449)
- [Oxygen results in increased lipid oxidation] which results in increased abundance of Malondialdehyde, in Kidney (PMID 35212449)
- [Oxygen results in increased lipid oxidation] which results in increased abundance of Malondialdehyde, in Brain (PMID 35212449)
- [Oxygen results in increased lipid oxidation] which results in increased abundance of Malondialdehyde, in Lung (PMID 38511245)
- [Oxygen results in increased lipid oxidation] which results in increased abundance of Malondialdehyde, in Pulmonary Alveoli, Epithelial Cells, Cells, Cultured (PMID 38511245)
- oxymatrine inhibits the reaction [[Arsenic Trioxide results in increased lipid oxidation] which results in increased abundance of Malondialdehyde], in Liver (PMID 27713174)
- [Paclitaxel results in increased lipid oxidation] which results in increased abundance of Malondialdehyde, in Testis (PMID 36966900)
- [Palmitic Acid results in increased lipid oxidation] which results in increased abundance of Malondialdehyde, in Hepatocytes, Cells, Cultured (PMID 26695085)
- Panax notoginseng extract inhibits the reaction [[Pituitary Hormones, Posterior results in increased lipid oxidation] which results in increased abundance of Malondialdehyde], in Heart (PMID 22915851)
- [Paraquat results in increased lipid oxidation] which results in increased abundance of Malondialdehyde, in Lung (PMID 30726711, 30967525)
- [Paraquat results in increased lipid oxidation] which results in increased abundance of Malondialdehyde, in Liver (PMID 25943564, 34214573)
- [Paraquat results in increased lipid oxidation] which results in increased abundance of Malondialdehyde, in Serum (PMID 24818613)
- [Paraquat results in increased lipid oxidation] which results in increased abundance of Malondialdehyde, in Testis (PMID 39179512)
- Particulate Matter promotes the reaction [[Cholesterol results in increased lipid oxidation] which results in increased abundance of Malondialdehyde], in Brain, Microvessels (PMID 30672636)
- [Particulate Matter results in increased lipid oxidation] which results in increased abundance of Malondialdehyde, in Myocytes, Cardiac, Cell Line (PMID 35285579)
- p-Chloromercuribenzoic Acid inhibits the reaction [[[Flavin Mononucleotide co-treated with Sodium Chloride co-treated with Edetic Acid co-treated with ammonium ferrous sulfate co-treated with NADP metabolite co-treated with Enzymes and Coenzymes] results in increased lipid oxidation] which results in increased abundance of Malondialdehyde] (PMID 106178)
- [pendimethalin affects lipid oxidation] which results in increased abundance of Malondialdehyde, in Liver (PMID 34738321)
- [pendimethalin affects lipid oxidation] which results in increased abundance of Malondialdehyde, in Erythrocytes (PMID 34738321)
- [perfluorooctane sulfonic acid results in increased lipid oxidation] which results in increased abundance of Malondialdehyde, in Serum (PMID 39894534)
- [perfluorooctanoic acid affects lipid oxidation] which results in increased abundance of Malondialdehyde, in Brain, Mitochondria (PMID 25586001)
- [perfluoroundecanoic acid results in increased lipid oxidation] which results in increased abundance of Malondialdehyde, in Testis (PMID 33549592)
- [Perindopril results in decreased lipid oxidation] which results in decreased abundance of Malondialdehyde, in Heart (PMID 26878793)
- [Perindopril results in decreased lipid oxidation] which results in decreased abundance of Malondialdehyde, in Aorta, Muscle, Smooth, Vascular (PMID 25464244)
- [Permethrin results in increased lipid oxidation] which results in increased abundance of Malondialdehyde, in Aorta (PMID 32911180)
- [[Petroleum results in increased abundance of Volatile Organic Compounds] which results in increased lipid oxidation] which results in increased abundance of Malondialdehyde, in Placenta (PMID 38387710)
- phenidone inhibits the reaction [[Deoxycholic Acid results in increased lipid oxidation] which results in increased abundance of Malondialdehyde], in Colon, Intestinal Mucosa (PMID 6438153)
- [phenidone results in decreased lipid oxidation] which results in decreased abundance of Malondialdehyde, in Colon, Intestinal Mucosa (PMID 6438153)
- Phosphocreatine inhibits the reaction [[Dietary Fats results in increased lipid oxidation] which results in increased abundance of Malondialdehyde], in Liver (PMID 37648050)
- Phosphocreatine inhibits the reaction [[Streptozocin results in increased lipid oxidation] which results in increased abundance of Malondialdehyde], in Pancreas (PMID 34455488)
- PIK3R1 protein promotes the reaction [diallyl trisulfide inhibits the reaction [[[Oxygen deficiency co-treated with Glucose deficiency] results in increased lipid oxidation] which results in increased abundance of Malondialdehyde]], in Neural Stem Cells, Cell Line, Tumor (PMID 25896937)
- pimagedine inhibits the reaction [[Methylmalonic Acid results in increased lipid oxidation] which results in increased abundance of Malondialdehyde], in Hippocampus (PMID 28223158)
- pinostrobin inhibits the reaction [[Azoxymethane results in increased lipid oxidation] which results in increased abundance of Malondialdehyde], in Colon (PMID 38078205)
- pinostrobin inhibits the reaction [[Cadmium affects lipid oxidation] which results in increased abundance of Malondialdehyde], in Kidney (PMID 37342552)
- [Pituitary Hormones, Posterior results in increased lipid oxidation] which results in increased abundance of Malondialdehyde, in Heart (PMID 22915851)
- Plant Extracts inhibits the reaction [[Acetic Acid results in increased lipid oxidation] which results in increased abundance of Malondialdehyde], in Colon (PMID 35595039)
- Plant Extracts inhibits the reaction [[aroclor 1260 results in increased lipid oxidation] which results in increased abundance of Malondialdehyde], in Testis (PMID 27581792)
- Plant Extracts inhibits the reaction [[barium chloride results in increased lipid oxidation] which results in increased abundance of Malondialdehyde], in Liver (PMID 26732703)
- Plant Extracts inhibits the reaction [[Carbofuran results in increased lipid oxidation] which results in increased abundance of Malondialdehyde], in Liver (PMID 34264070)
- Plant Extracts inhibits the reaction [[Carbon Tetrachloride results in increased lipid oxidation] which results in increased abundance of Malondialdehyde], in Liver (PMID 29129047)
- Plant Extracts inhibits the reaction [[cobaltous chloride results in increased lipid oxidation] which results in increased abundance of Malondialdehyde], in Hippocampus (PMID 30551423)
- Plant Extracts inhibits the reaction [[Dietary Fats results in increased lipid oxidation] which results in increased abundance of Malondialdehyde], in Liver (PMID 30643537)
- Plant Extracts inhibits the reaction [[Ethanol results in increased lipid oxidation] which results in increased abundance of Malondialdehyde], in Liver (PMID 27795452)
- Plant Extracts inhibits the reaction [[fipronil results in increased lipid oxidation] which results in increased abundance of Malondialdehyde], in Brain (PMID 30777931)
- Plant Extracts inhibits the reaction [[Isoproterenol results in increased lipid oxidation] which results in increased abundance of Malondialdehyde], in Heart (PMID 23872883)
- Plant Extracts inhibits the reaction [[sodium arsenite results in increased lipid oxidation] which results in increased abundance of Malondialdehyde], in Liver (PMID 26085057)
- Plant Extracts inhibits the reaction [[Sodium Fluoride results in increased lipid oxidation] which results in increased abundance of Malondialdehyde], in Liver (PMID 34089294)
- Plant Extracts inhibits the reaction [[Thioacetamide results in increased lipid oxidation] which results in increased abundance of Malondialdehyde], in Liver (PMID 34436826)
- Polylactic Acid-Polyglycolic Acid Copolymer promotes the reaction [Quercetin inhibits the reaction [[Chlorpyrifos results in increased lipid oxidation] which results in increased abundance of Malondialdehyde]], in Liver (PMID 29667781)
- Polysaccharides inhibits the reaction [[Thiamethoxam results in increased lipid oxidation] which results in increased abundance of Malondialdehyde], in Heart (PMID 30520268)
- pomegranate fruit rind inhibits the reaction [[Thioacetamide results in increased lipid oxidation] which results in increased abundance of Malondialdehyde], in Liver (PMID 32718261)
- pomegranate fruit rind promotes the reaction [Curcumin inhibits the reaction [[Thioacetamide results in increased lipid oxidation] which results in increased abundance of Malondialdehyde]], in Liver (PMID 32718261)
- [potassium bromate results in increased lipid oxidation] which results in increased abundance of Malondialdehyde, in Kidney (PMID 37865952)
- [Potassium Dichromate results in increased lipid oxidation] which results in increased abundance of Malondialdehyde, in Kidney (PMID 18331393)
- [Potassium Dichromate results in increased lipid oxidation] which results in increased abundance of Malondialdehyde, in Testis (PMID 36416502)
- PQQ Cofactor inhibits the reaction [[Rotenone results in increased lipid oxidation] which results in increased abundance of Malondialdehyde], in Mesencephalon (PMID 26276080)
- PQQ Cofactor inhibits the reaction [[Rotenone results in increased lipid oxidation] which results in increased abundance of Malondialdehyde], in Liver (PMID 25843018)
- [PQQ Cofactor results in decreased lipid oxidation] which results in decreased abundance of Malondialdehyde, in Liver (PMID 25843018)
- [PQQ Cofactor results in decreased lipid oxidation] which results in decreased abundance of Malondialdehyde, in Colon (PMID 25843018)
- Prasugrel Hydrochloride inhibits the reaction [[[Oxygen deficiency co-treated with Blood Glucose deficiency] results in increased lipid oxidation] which results in increased abundance of Malondialdehyde], in Hippocampus (PMID 34174262)
- [Prednisolone results in increased lipid oxidation] which results in increased abundance of Malondialdehyde, in Liver (PMID 30276927)
- Pregabalin inhibits the reaction [[Vincristine results in increased lipid oxidation] which results in increased abundance of Malondialdehyde], in Sciatic Nerve (PMID 26102012)
- Proadifen inhibits the reaction [[[Flavin Mononucleotide co-treated with Sodium Chloride co-treated with Edetic Acid co-treated with ammonium ferrous sulfate co-treated with NADP metabolite co-treated with Enzymes and Coenzymes] results in increased lipid oxidation] which results in increased abundance of Malondialdehyde] (PMID 106178)
- Proanthocyanidins inhibits the reaction [[[Cholesterol co-treated with Cholic Acid] results in increased lipid oxidation] which results in increased abundance of Malondialdehyde], in Liver (PMID 30273964)
- Probucol inhibits the reaction [[APP protein modified form results in increased lipid oxidation] which results in increased abundance of Malondialdehyde], in Hippocampus, Neurons, Cells, Cultured (PMID 26111763)
- Prodigiosin inhibits the reaction [[Aluminum Chloride results in increased lipid oxidation] which results in increased abundance of Malondialdehyde], in Hippocampus (PMID 36447373)
- Propolis inhibits the reaction [[cobaltous chloride results in increased lipid oxidation] which results in increased abundance of Malondialdehyde], in Kidney (PMID 21507616)
- protocatechuic acid inhibits the reaction [[Isoproterenol results in increased lipid oxidation] which results in increased abundance of Malondialdehyde], in Heart (PMID 36593721)
- puerarin inhibits the reaction [[cadmium acetate results in increased lipid oxidation] which results in increased abundance of Malondialdehyde], in Leg, Bone and Bones (PMID 34897960)
- puerarin inhibits the reaction [[lead nitrate results in increased lipid oxidation] which results in increased abundance of Malondialdehyde], in Kidney Tubules, Proximal, Cells, Cultured (PMID 24505050)
- puerarin inhibits the reaction [[lead nitrate results in increased lipid oxidation] which results in increased abundance of Malondialdehyde], in Kidney (PMID 23315276)
- punicic acid inhibits the reaction [[sodium arsenite results in increased lipid oxidation] which results in increased abundance of Malondialdehyde], in Kidney (PMID 23422533)
- [Pyrazinamide results in increased lipid oxidation] which results in increased abundance of Malondialdehyde, in Liver (PMID 22431067)
- [pyridaben results in increased lipid oxidation] which results in increased abundance of Malondialdehyde, in Serum (PMID 37357870)
- [[Pyridostigmine Bromide co-treated with DEET co-treated with Permethrin] results in increased lipid oxidation] which results in increased abundance of Malondialdehyde, in Serum (PMID 28659758)
- Qing Ye Dan inhibits the reaction [[Testosterone results in increased lipid oxidation] which results in increased abundance of Malondialdehyde], in Prostate (PMID 27866977)
- Quercetin inhibits the reaction [[2-amino-1-methyl-6-phenylimidazo(4,5-b)pyridine results in increased lipid oxidation] which results in increased abundance of Malondialdehyde], in Plasma (PMID 10647909)
- Quercetin inhibits the reaction [[Cadmium results in increased lipid oxidation] which results in increased abundance of Malondialdehyde], in Liver (PMID 35714484)
- Quercetin inhibits the reaction [[Cadmium results in increased lipid oxidation] which results in increased abundance of Malondialdehyde], in Kidney (PMID 36052148)
- Quercetin inhibits the reaction [[Chlorpyrifos results in increased lipid oxidation] which results in increased abundance of Malondialdehyde], in Liver (PMID 29667781)
- Quercetin inhibits the reaction [[Ciprofloxacin results in increased lipid oxidation] which results in increased abundance of Malondialdehyde], in Kidney (PMID 25929518)
- Quercetin inhibits the reaction [[cypermethrin results in increased lipid oxidation] which results in increased abundance of Malondialdehyde], in Lung (PMID 35876585)
- Quercetin inhibits the reaction [[Diethylhexyl Phthalate results in increased lipid oxidation] which results in increased abundance of Malondialdehyde], in Testis (PMID 25882133)
- Quercetin inhibits the reaction [[[Diethylnitrosamine co-treated with 2-Acetylaminofluorene] results in increased lipid oxidation] which results in increased abundance of Malondialdehyde], in Liver (PMID 18404532)
- Quercetin inhibits the reaction [[Doxorubicin results in increased lipid oxidation] which results in increased abundance of Malondialdehyde], in Kidney (PMID 25411067)
- Quercetin inhibits the reaction [[Glyphosate results in increased lipid oxidation] which results in increased abundance of Malondialdehyde], in Liver (PMID 30821249)
- Quercetin inhibits the reaction [[Isoproterenol results in increased lipid oxidation] which results in increased abundance of Malondialdehyde], in Heart (PMID 27527349)
- Quercetin inhibits the reaction [[Lipopolysaccharides results in increased lipid oxidation] which results in increased abundance of Malondialdehyde], in Brain (PMID 11401418)
- Quercetin inhibits the reaction [[[Oxygen deficiency co-treated with Glucose deficiency] results in increased lipid oxidation] which results in increased abundance of Malondialdehyde], in Penis (PMID 23758074)
- Quercetin inhibits the reaction [[[Petroleum results in increased abundance of Volatile Organic Compounds] which results in increased lipid oxidation] which results in increased abundance of Malondialdehyde], in Placenta (PMID 38387710)
- Quercetin inhibits the reaction [[Sodium Fluoride results in increased lipid oxidation] which results in increased abundance of Malondialdehyde], in Prefrontal Cortex (PMID 39613240)
- Quercetin inhibits the reaction [[Streptozocin results in increased lipid oxidation] which results in increased abundance of Malondialdehyde], in Liver (PMID 26286521)
- Quercetin inhibits the reaction [[[Vehicle Emissions results in increased abundance of Particulate Matter] which results in increased lipid oxidation] which results in increased abundance of Malondialdehyde], in Kidney Cortex (PMID 34751495)
- Quercetin inhibits the reaction [[Vincristine results in increased lipid oxidation] which results in increased abundance of Malondialdehyde], in Liver (PMID 36808657)
- [Quercetin results in decreased lipid oxidation] which results in decreased abundance of Malondialdehyde, in Esophagus (PMID 18547560)
- [Quercetin results in increased lipid oxidation] which results in increased abundance of Malondialdehyde, in Kidney (PMID 25411067)
